Causal activity model. Organism: Drosophila melanogaster.

1. phenylalanine 4-monooxygenase activity, enabled by Hn [PMID 1371286]
   output: L-tyrosine zwitterion [PMID 1371286]
   part of: L-phenylalanine catabolic process [PMID 1417795]
2. L-tyrosine:2-oxoglutarate transaminase activity, enabled by Tat [PMID 1979544]
   L-tyrosine zwitterion => 3-(4-hydroxyphenyl)pyruvate [PMID 1979544]
   occurs in: mitochondrion [PMID 1979544]
   part of: L-tyrosine catabolic process [PMID 33319750]
3. 4-hydroxyphenylpyruvate dioxygenase activity, enabled by Hpd [GO_REF:0000024]
   3-(4-hydroxyphenyl)pyruvate => homogentisate [GO_REF:0000024]
   occurs in: cytoplasm [PMID 38165175]
   part of: L-tyrosine catabolic process [PMID 38165175]
4. homogentisate 1,2-dioxygenase activity, enabled by Hgd [GO_REF:0000024]
   homogentisate => 4-maleylacetoacetate [GO_REF:0000024]
   occurs in: cytoplasm [GO_REF:0000111]
   part of: L-tyrosine catabolic process [GO_REF:0000024]
5. maleylacetoacetate isomerase activity, enabled by GstZ1 [GO_REF:0000024]
   4-maleylacetoacetate => 4-fumarylacetoacetate(2-) [GO_REF:0000024]
   occurs in: cytosol [GO_REF:0000024]
   part of: L-tyrosine catabolic process [GO_REF:0000024]
6. fumarylacetoacetase activity, enabled by Faa [GO_REF:0000024]
   4-fumarylacetoacetate(2-) => fumarate(2-) + acetoacetate [GO_REF:0000024]
   occurs in: cytoplasm [GO_REF:0000111]
   part of: L-tyrosine catabolic process [GO_REF:0000024]

Gene products: Faa, GstZ1, Hgd, Hn, Hpd, Tat

Model: L-phenylalanine and L-tyrosine catabolic process (Dmel)
TGstZ2 is a paralog of GstZ1 (not yet included as low expression) The aubcellular location of the pathway is not clear.